MIR519B (Homo sapiens): relations recorded in Comparative Toxicogenomics Database

MIR519B is affected by Resveratrol [PMID 22016468]; benzo[a]pyrene [PMID 27901495]; progesterone [PMID 22950660].